NMNAT2 (Homo sapiens): relations recorded in HumanCyc
The pairs below are inferred automatically from reactions and complexes. Any citations are for those, not for the pair itself.

NMNAT2 catalyses a step that follows the step catalysed by NAPRT [PMID 4349867, 12359228, 13563527, 14516279, 16118205, 17402747 and 1 more].
NMNAT2 catalyses a step that precedes the step catalysed by BST1 [PMID 12359228]; CD38 [PMID 8253715, 12359228]; LHPP [PMID 656444, 4130389, 6022858, 12359228, 12801912, 14516279 and 4 more]; NADK [PMID 11594753, 12359228]; NNT [PMID 1067423, 12359228]; NUDT5 [PMID 12359228, 27257257]; PPA1 [PMID 656444, 4130389, 6022858, 10542310, 12359228, 12801912 and 6 more]; PPA2 [PMID 12359228]; PRUNE1 [PMID 12359228]; UCKL1 [PMID 12359228].